Organism: Bacillus licheniformis (strain ATCC 14580 / DSM 13 / JCM 2505 / CCUG 7422 / NBRC 12200 / NCIMB 9375 / NCTC 10341 / NRRL NRS-1264 / Gibson 46)

Sub-pathway: L-seryl-tRNA(Sec) from L-serine and tRNA(Sec)
Step 1 of 1: Serine--tRNA ligase, gene serS (BLi00018), UniProt Q65PL0, EC 6.1.1.11
  tRNA(Ser) + L-serine + ATP = L-seryl-tRNA(Ser) + AMP + diphosphate + H(+) [RHEA:12292]
  tRNA(Sec) + L-serine + ATP = L-seryl-tRNA(Sec) + AMP + diphosphate + H(+) [RHEA:42580]
  Location: Cytoplasm
  Evidence for the pathway: by sequence model

Pathway: selenocysteinyl-tRNA(Sec) biosynthesis (aminoacyl-trna biosynthesis) in Bacillus licheniformis (strain ATCC 14580 / DSM 13 / JCM 2505 / CCUG 7422 / NBRC 12200 / NCIMB 9375 / NCTC 10341 / NRRL NRS-1264 / Gibson 46).
